CCNB1: innate immunity interactions
Curated in InnateDB. Organism: Homo sapiens.

CCNB1 interacts with CDK1 (physical association). coimmunoprecipitation, kidney cell line, PMID 17283331; coimmunoprecipitation, PMID 10362260; coimmunoprecipitation, PMID 10973963; biochemical, PMID 1833185; pull down, PMID 9247342; coimmunoprecipitation, PMID 9515786; coimmunoprecipitation, PMID 8070405; pull down, PMID 7799941; enzymatic study, PMID 8397207; enzymatic study, PMID 12612082; coimmunoprecipitation, PMID 8463339; coimmunoprecipitation, PMID 15989971; coimmunoprecipitation, PMID 8662825; coimmunoprecipitation, PMID 8475101; pull down, PMID 17283331; pull down, PMID 24358021
CCNB1 interacts with Irf4 (physical association; CCNB1 dna). electrophoretic mobility supershift assay, macrophage, ascites, PMID 11359842
CCNB1 interacts with Irf8 (physical association; CCNB1 dna). electrophoretic mobility supershift assay, macrophage, ascites, PMID 11359842
CCNB1 interacts with NFYA (physical association; CCNB1 dna). chromatin immunoprecipitation assay, epithelial cell, colorectal cancer cell line, PMID 16738336
CCNB1 interacts with Sfpi1 (physical association; CCNB1 dna). electrophoretic mobility supershift assay, macrophage, ascites, PMID 11359842
CCNB1 interacts with TP53 (physical association; CCNB1 dna). chromatin immunoprecipitation assay, epithelial cell, colorectal cancer cell line, PMID 16738336
CCNB1 interacts with TSC1 (physical association). coimmunoprecipitation, carcinoma cell line, PMID 11444800
CCNB1 physically interacts with NFYB (physical interaction; CCNB1 as promoter; CCNB1 dna). chromatin immunoprecipitation assays, neuroblast, neuroblastoma cell line, PMID 17036321
Complex of 3 interactors (physical association). anti tag coimmunoprecipitation, kidney cell line, PMID 17283331
FOXM1 interacts with CCNB1 (physical association). anti bait coimmunoprecipitation, epithelial cell, osteosarcoma cell line, PMID 15024056; affinity chromatography technology, PMID 15024056
HIST4H4 physically interacts with CCNB1 (physical interaction; CCNB1 as promoter; CCNB1 dna). chromatin immunoprecipitation assays, neuroblast, neuroblastoma cell line, PMID 17036321
TSC2 interacts with CCNB1 (physical association). coimmunoprecipitation, carcinoma cell line, PMID 11444800